2-methyloctadecanoyl-CoA + H2O = 2-methyloctadecanoate + CoA + H(+)
Rhea reaction RHEA:59940

Left side:
- 2-methyloctadecanoyl-CoA [2-methylstearoyl-CoA(4−)]: CHEBI:143531; formula C40H68N7O17P3S, charge -4; SMILES CCCCCCCCCCCCCCCCC(C)C(=O)SCCNC(=O)CCNC(=O)[C@H](O)C(C)(C)COP(=O)([O-])OP(=O)([O-])OC[C@H]1O[C@@H](n2cnc3c(N)ncnc32)[C@H](O)[C@@H]1OP(=O)([O-])[O-]
- H2O [water]: CHEBI:15377; formula H2O, charge 0; SMILES O
Right side:
- 2-methyloctadecanoate: CHEBI:143530; formula C19H37O2, charge -1; SMILES CCCCCCCCCCCCCCCCC(C)C(=O)[O-]
- CoA [coenzyme A(4−)]: CHEBI:57287; formula C21H32N7O16P3S, charge -4; SMILES CC(C)(COP(=O)([O-])OP(=O)([O-])OC[C@H]1O[C@@H](n2cnc3c(N)ncnc32)[C@H](O)[C@@H]1OP(=O)([O-])[O-])[C@@H](O)C(=O)NCCC(=O)NCCS
- H(+) [hydron]: CHEBI:15378; formula H, charge 1; SMILES [H+]
Reaction SMILES (left to right): CCCCCCCCCCCCCCCCC(C)C(=O)SCCNC(=O)CCNC(=O)[C@H](O)C(C)(C)COP(=O)([O-])OP(=O)([O-])OC[C@H]1O[C@@H](N2C=NC3=C2N=CN=C3N)[C@H](O)[C@@H]1OP(=O)([O-])[O-].[H]O[H]>>CCCCCCCCCCCCCCCCC(C)C(=O)[O-].CC(C)(COP(=O)([O-])OP(=O)([O-])OC[C@H]1O[C@@H](N2C=NC3=C2N=CN=C3N)[C@H](O)[C@@H]1OP(=O)([O-])[O-])[C@@H](O)C(=O)NCCC(=O)NCCS.[H+]
Status: approved, chemically balanced.
Gene Ontology function: GO:0052816 long-chain fatty acyl-CoA hydrolase activity
Specific form of: a long-chain fatty acyl-CoA + H2O = a long-chain fatty acid + CoA + H(+) (RHEA:67680)

Enzymes curated in Swiss-Prot (3 proteins, 3 organisms):
- Mus musculus (Mouse): Acot8, Acyl-coenzyme A thioesterase 8 (P58137; physiological direction left-to-right; experimental; PMID:11673457)
- Homo sapiens (Human): ACOT8, Acyl-coenzyme A thioesterase 8 (O14734; physiological direction left-to-right; by similarity)
- Rattus norvegicus (Rat): Acot8, Acyl-coenzyme A thioesterase 8 (Q8VHK0; physiological direction left-to-right; by similarity)

Literature: PMID:11673457
